# axon
Organism: Homo sapiens
Source: Ramilowski location, location

Members (39):
ADGRL1, AMIGO1, ATCAY, ATL1, AVIL, CADM2, CCSAP, CTNNA2, DOCK7, DST, EPHA4, EPHA5, EPHB2, FAM168B, FKBP15, GPM6A, IGHMBP2, IL1RAPL1, KIF13B, KLHL24, LLGL1, LRFN3, MACO1, MAPT, MINK1, NEK3, NGDN, OPHN1, PALM, RNF6, SARM1, SEPTIN11, SHTN1, SRCIN1, STMN2, STMN3, STMN4, TENM3, TPGS1